Compound: Nojirimycin
KEGG compound C06763
Also called: 5-Amino-5-deoxy-D-glucopyranose

[Properties]
Formula: C6H13NO5
Exact mass: 179.0794
Mol weight: 179.17

[Classification]
Compounds with biological roles > Antibiotics > Others > Pure sugars

[Cross-references]
CAS: 15218-38-9
PubChem: 8983
KNApSAcK: C00018724
NIKKAJI: J15.857G
